Vanillin and isovanillin metabolism
Organism: Rattus norvegicus. WikiPathways WP4501.
Classified as: exogenous pathway; benzoate degradation pathway

Proposed metabolic pathways of vanillin and isovanillin in rat.

Steps of the pathway (the order is not curated; it follows the arrows of the diagram):
1. vanillin is converted to vanillic acid (Rhea 58973)
2. vanillin is converted to vanillyl alcohol (Rhea 10038)
3. vanillic acid is converted to Vanilloylglycine
4. vanillic acid is converted to Protocatechuic acid
5. vanillic acid is converted to Guaiacol (Rhea 51529)
6. Protocatechuic acid is converted to Catechol (Rhea 22417)
7. Guaiacol is converted to Catechol (Rhea 57425)
8. vanillyl alcohol is converted to vanillin (Rhea 10037)
9. vanillyl alcohol is converted to 4-methylguaiacol
10. 4-methylguaiacol is converted to 4-methylcatechol
11. isovanillin inhibits AO (Isovanillin is a selective inhibitor for Aldehyde oxidase. [soucre: https://en.wikipedia.org/wiki/Isovanillin].)
12. isovanillin is converted to Isovanillic acid (catalysed by Aldehyde dehydrogenases)
13. isovanillin is converted to isovanillyl alcohol
14. Isovanillic acid is converted to Protocatechuic acid
15. Isovanillic acid is converted to isovanilloylglycine
16. Protocatechuic acid is converted to vanillic acid
17. Protocatechuic acid is converted to Catechol
18. vanillic acid is converted to Catechol (dashed line; Multistep reaction)
19. isovanillyl alcohol is converted to isovanillin
20. isovanillyl alcohol is converted to 4-methylcatechol

Small molecules: vanillic acid (Wikidata Q419672), isovanillyl alcohol (Wikidata Q984208), Vanilloylglycine (HMDB0060026), 4-methylcatechol (Wikidata Q15303189), vanillin (Wikidata Q33495), vanillyl alcohol (Wikidata Q2510417), isovanilloylglycine, Protocatechuic acid (CHEBI:36062), isovanillin (Wikidata Q412986), Catechol (CHEBI:18135), 4-methylguaiacol (Wikidata Q403037), Guaiacol (Wikidata Q412403), Isovanillic acid (CHEBI:63798)

Notes on components:
- AO: AKA Aldehyde oxidase
References:
- Strand LP et al. (1975) The metabolism of vanillin and isovanillin in the rat. Xenobiotica. PMID 1154798